PC synthesis through CDP-choline/Kennedy pathway ()
Integration of Cytokine Biology and Lipid Metabolism in Stroke**. Rao Muralikrishna Adibhatla, et al. Front Biosci. ;13:1250-1270. PMC2083473, Figure. 3

PC synthesis through CDP-choline/Kennedy pathway (). CCT is down-regulated after stroke, impeding PC synthesis (). CCT:cytidine triphosphate:phosphocholine

Candidate Homo sapiens genes, from OCR of the figure and alias matching: PC, CUX1
